A biotransformation pathway from the EAWAG-SOIL package
Three European soils and one US soil were incubated with radiolabelled BYH 18636 for 365 d under aerobic conditions in the dark at 20 °C (all soils) and a soil moisture of 43–50 % of maximum water holding capacity (EU soils) and 79 % of 1/3 bar water holding capacity (US soil). The applied radioactivity (AR) was completely recovered (92.7–102.4 %). After 365 d, non-extractable radioactivity ranged from 38.8–56.9 % AR for label A (dihydrotriazole-3-14C) and from 25.8–26.8 % AR for label B (thiophene-4-14C). Non-extractable residues were of heterogeneous nature, associated with humic and fulvic acids, and with insoluble humin. Both radiolabelled moieties of the test compound were significantly mineralized. After 365 d, 14CO2 accounted for 11.6–38.9 % AR for label A, and for 25.0– 59.4 % AR for label B. No significant amounts of organic volatile degradates were found (≤ 0.1 % AR). Major soil metabolites were BYH 18636-carboxylic acid (maximum 52.3–53.6 % AR), BYH 18636-MMT (maximum 20.6 % AR), BYH 18636-sulfonamide (maximum 15.2 % AR) and BYH 18636-sulfonamide-carboxylic acid (maximum 21.2 % AR). BYH 18636-triazolinone-carboxamide and BYH 18636-thienosaccharine were only identified at exaggerated rates. There was only little unidentified radioactivity. The largest individual unidentified component was 3.4 % AR polar radioactivity. Breakdown of BYH 18636 in soil involves two major routes (1 and 2) and one minor route (3) with the following initial steps: (1) Separation of the dihydrotriazole- and thiophene moieties by cleavage of the carboxamide bond. (2) Initial cleavage of the thiophene ring methyl ester function. (3) A minor degradation pathway may involve an alternative separation of the heterocycle moieties of BYH 18636 and/or BYH 18636-carboxylic acid, by cleavage of the connecting sulfonamide bond (instead of the carboxamide bond as in pathways 1 and 2).

Pathway: Thiencarbazone-methyl (enviPath, EAWAG-SOIL).